MNXR148342: gentamicin 3-N-acetyltransferase

Reaction: acetyl-CoA + gentamicin C = H(+) + CoA + N3-acetylgentamicin C
Mass and charge balanced.
Compounds:
- acetyl-CoA (MNXM1104266; chebi:57288), C23H34N7O17P3S, charge -4, SMILES CC(=O)SCCNC(=O)CCNC(=O)[C@H](O)C(C)(C)COP(=O)([O-])OP(=O)([O-])OC[C@H]1O[C@@H](N2C=NC3=C2N=CN=C3N)[C@H](O)[C@@H]1OP(=O)([O-])[O-]
- gentamicin C (MNXM739923; metacycM:GENTAMICIN-C), C19H42N5O7*2, charge 5, SMILES [*][NH2+]C([*])[C@@H]1CC[C@@H]([NH3+])[C@H](O[C@H]2[C@H](O)[C@@H](O[C@@H]3OC[C@](C)(O)[C@H]([NH2+]C)[C@H]3O)[C@H]([NH3+])C[C@@H]2[NH3+])O1
- H(+) (MNXM1; mnx:PROTON), H, charge 1, SMILES [H+]
- CoA (MNXM727276; chebi:57287), C21H32N7O16P3S, charge -4, SMILES CC(C)(COP(=O)([O-])OP(=O)([O-])OC[C@H]1O[C@@H](N2C=NC3=C2N=CN=C3N)[C@H](O)[C@@H]1OP(=O)([O-])[O-])[C@@H](O)C(=O)NCCC(=O)NCCS
- N3-acetylgentamicin C (MNXM740056; metacycM:N3-ACETYLGENTAMICIN-C), C21H43N5O8*2, charge 4, SMILES [*][NH2+]C([*])[C@@H]1CC[C@@H]([NH3+])[C@H](O[C@H]2[C@H](O)[C@@H](O[C@H]3OC[C@](C)(O)[C@H]([NH2+]C)[C@H]3O)[C@H]([NH3+])C[C@@H]2NC(C)=O)O1
EC numbers: 2.3.1.60 (gentamicin 3-N-acetyltransferase)

The same reaction in each source database:
- MetaCyc GENTAMICIN-3-N-ACETYLTRANSFERASE-RXN: gentamicin C + acetyl-CoA = N3-acetylgentamicin C + coenzyme A + H+
